Reactions and enzymes of one metabolic pathway
- nicotinate-nucleotide-dimethylbenzimidazole phosphoribosyltransferase (EC 2.4.2.21) [Escherichia coli K-12 cobT]: beta-nicotinate D-ribonucleotide + 5-methoxybenzimidazole = nicotinate + N1-(5-phospho-alpha-D-ribosyl)-5-methoxybenzimidazole
   note: natural substrates, nucleotide
   ids: MetaCyc RXN-19300; BRENDA BS435357
- adenosylcobinamide-GDP ribazoletransferase (EC 2.7.8.26) [Escherichia coli K-12 cobS]: adenosylcobinamide-GDP + 5-methoxybenzimidazole ribotide phosphate = Coalpha-[alpha-(5-methoxybenzimidazolyl)]-Cobeta-adenosylcobamide 5'-phosphate + GMP + H+
   note: natural substrates
   ids: MetaCyc RXN-19304
- adenosylcobalamin/alpha-ribazole phosphatase (EC 3.1.3.73) [Escherichia coli K-12 cobC]: Coalpha-[alpha-(5-methoxybenzimidazolyl)]-Cobeta-adenosylcobamide 5'-phosphate + H2O = Coalpha-[alpha-(5-methoxybenzimidazolyl)]-Cobeta-adenosylcobamide + phosphate
   note: natural substrates
   ids: MetaCyc RXN-19323
Gene names in square brackets are Swiss-Prot proteins with that EC number.

Pathway: 5-methoxybenzimidazolyl adenosylcobamide biosynthesis from adenosylcobinamide-GDP (MetaCyc pathway; reactions matched in BKMS-react)